Compound: Coelichelin
KEGG compound C15719

## Properties
  Formula: C21H39N7O11
  Exact mass: 565.2708
  Mol weight: 565.58
  Sequence: 0 Orn  1 Thr  2 Orn
  Type: NRP
  Organism: Streptomyces coelicolor
  Gene: 0-2 cchH [UP:Q9RK14]

## Pathways
  ABC transporters (map02010)

## Comment
  0 Orn is modified by 5-hydroxy-5-formyl. (i.e. 5-Hydroxy-5-formylornithine)
  2 Orn is modified by 5-hydroxy. (i.e. 5-Hydroxyornithine)

## Cross-references
  PubChem: 47205045
  ChEBI: 80049
  J-GLOBAL: J2.610.059C
